Organism: Homo sapiens
Source: HPMR, functional category of intercellular communication
Parent category: receptor

Members (7):
ADGRA2, ADGRA3, ADGRF1, ADGRL1, ADGRL2, ADGRL3, ADGRL4

Category: latrophilin lectomedin 7tm b